Curated chemical-gene interactions, Comparative Toxicogenomics Database
Organism: Homo sapiens

The compound results in increased expression of mRNA:
- CAV1, ICAM1, VCAM1 (PMID 27257344)
- LAMA3, LAMB3, LAMC2 (PMID 15541073)
- GPR4 (PMID 34293432)
- HMOX1 (PMID 9808084)

The compound results in increased expression of protein:
- CASP3, GPR4, IL18, IL1B, IL33, NLRP3 (PMID 34293432)
- CAV1 (PMID 27257344)

Interactions in context:
- GPR4 protein promotes the reaction [the compound results in increased expression of CASP3 protein] (PMID 34293432)
- alpha-Tocopherol inhibits the reaction [the compound results in increased expression of CAV1 mRNA] (PMID 27257344)
- quercetin 3-O-glucuronide inhibits the reaction [the compound results in increased expression of CAV1 mRNA] (PMID 27257344)
- Quercetin inhibits the reaction [the compound results in increased expression of CAV1 mRNA] (PMID 27257344)
- Quercetin inhibits the reaction [the compound results in increased expression of CAV1 protein] (PMID 27257344)
- ENPP7 protein results in increased hydrolysis of the compound (PMID 12885774)
- GPR4 protein promotes the reaction [the compound results in increased expression of IL18 protein] (PMID 34293432)
- GPR4 protein promotes the reaction [the compound results in increased expression of IL1B protein] (PMID 34293432)
- GPR4 protein promotes the reaction [the compound results in increased expression of IL33 protein] (PMID 34293432)
- GPR4 protein promotes the reaction [the compound results in increased expression of NLRP3 protein] (PMID 34293432)
- quercetin 3-O-glucuronide inhibits the reaction [the compound results in increased expression of ICAM1 mRNA] (PMID 27257344)
- Quercetin inhibits the reaction [the compound results in increased expression of ICAM1 mRNA] (PMID 27257344)
- MFSD2A results in increased transport of the compound (PMID 26005865)
- PNPLA6 protein affects the abundance of the compound (PMID 36336212)
- the compound promotes the reaction [TRPC5 protein results in increased transport of Calcium] (PMID 21127073)
- Resveratrol inhibits the reaction [the compound promotes the reaction [TRPC5 protein results in increased transport of Calcium]] (PMID 21127073)

Effects on cell and tissue processes:
- the compound results in decreased arylesterase activity, in Serum (PMID 10232833)
- [bisphenol A affects fatty acid derivative metabolic process] which results in increased abundance of the compound, in Plasma (PMID 29627605)
- [mono-(2-ethylhexyl)phthalate affects glycerophospholipid biosynthetic process] which affects the abundance of the compound, in Placenta, Trophoblasts, Cells, Cultured (PMID 30810372)
- [2-chloroethyl ethyl sulfide affects lipid biosynthetic process] which results in increased abundance of the compound, in Bronchi, Epithelial Cells, Cell Line, Transformed (PMID 36106344)
- [perfluorooctane sulfonic acid results in decreased lipid homeostasis] which results in decreased abundance of the compound, in Hepatocytes, Cell Line, Tumor (PMID 32353385)
- [Rosiglitazone results in decreased lipid homeostasis] which results in increased abundance of the compound, in Hepatocytes, Cell Line, Tumor (PMID 32353385)
- [tributyltin results in decreased lipid homeostasis] which results in increased abundance of the compound, in Hepatocytes, Cell Line, Tumor (PMID 32353385)
- [Aerosols affects membrane raft organization] which results in decreased abundance of the compound, in A549 Cells, Membrane Microdomains (PMID 33469865)
- [[Aerosols co-treated with Nicotine] affects membrane raft organization] which results in increased abundance of the compound, in A549 Cells, Membrane Microdomains (PMID 33469865)
- Nicotine inhibits the reaction [[Aerosols affects membrane raft organization] which results in decreased abundance of the compound], in A549 Cells, Membrane Microdomains (PMID 33469865)
- [bisphenol A affects phosphatidylcholine metabolic process] which results in increased export of the compound, in Mesenchymal Stem Cells, Cells, Cultured, Adipocytes, Extracellular Fluid (PMID 38048832)
- [Dichlorodiphenyl Dichloroethylene affects phosphatidylcholine metabolic process] which results in increased export of the compound, in Mesenchymal Stem Cells, Cells, Cultured, Adipocytes, Extracellular Fluid (PMID 38048832)
- [triphenyl phosphate affects phosphatidylcholine metabolic process] which results in increased export of the compound, in Mesenchymal Stem Cells, Cells, Cultured, Adipocytes, Extracellular Fluid (PMID 38048832)
- GPR4 protein promotes the reaction [the compound results in increased positive regulation of apoptotic process], in Brain, Microvessels, Endothelial Cells (PMID 34293432)
- the compound results in increased positive regulation of apoptotic process, in Brain, Microvessels, Endothelial Cells (PMID 34293432)
- GPR4 protein promotes the reaction [the compound results in increased positive regulation of NLRP3 inflammasome complex assembly], in Brain, Microvessels, Endothelial Cells (PMID 34293432)
- the compound results in increased positive regulation of NLRP3 inflammasome complex assembly, in Brain, Microvessels, Endothelial Cells (PMID 34293432)
- [epigallocatechin gallate affects regulation of cellular metabolic process] which affects the abundance of the compound, in HT29 Cells (PMID 32512070)
- [Zoledronic Acid affects regulation of cellular metabolic process] which results in increased abundance of the compound, in Kidney Tubules, Proximal, Epithelial Cells, Cell Line (PMID 28871336)
- [Estradiol affects regulation of lipid metabolic process] which results in increased abundance of the compound, in MCF-7 Cells (PMID 27514991)
- [[Estradiol co-treated with Cadmium Chloride] affects regulation of lipid metabolic process] which results in increased abundance of the compound, in MCF-7 Cells (PMID 27514991)

Compound: Lysophosphatidylcholines (MeSH D008244)
